L-histidine degradation into L-glutamate in Paraburkholderia phytofirmans (strain DSM 17436 / LMG 22146 / PsJN) (Burkholderia phytofirmans)

Class: Amino-acid degradation

Sub-pathway: N-formimidoyl-L-glutamate from L-histidine
Step 1 of 3: Histidine ammonia-lyase, gene hutH (Bphyt_1530), UniProt B2T2Y2, EC 4.3.1.3
  L-histidine = trans-urocanate + NH4(+) [RHEA:21232]
  Location: Cytoplasm
  Evidence for the pathway: by sequence model
Step 3 of 3: Imidazolonepropionase, gene hutI (Bphyt_1534), UniProt B2T2Y6, EC 3.5.2.7
  4-imidazolone-5-propanoate + H2O = N-formimidoyl-L-glutamate [RHEA:23660]
  Cofactors: Zn(2+), Fe(3+)
  Location: Cytoplasm
  Evidence for the pathway: by sequence model

Sub-pathway: L-glutamate from N-formimidoyl-L-glutamate (hydrolase route)
Step 1 of 1: Formimidoylglutamase, gene hutG (Bphyt_4413), UniProt B2TFB8, EC 3.5.3.8
  N-formimidoyl-L-glutamate + H2O = formamide + L-glutamate [RHEA:22492]
  Cofactors: Mn(2+)
  Function: Catalyzes the conversion of N-formimidoyl-L-glutamate to L-glutamate and formamide.
  Evidence for the pathway: by sequence model
